paromamine biosynthesis I

Source: MetaCyc pathway diagram

Processes:
1. D-glucopyranose 6-phosphate => 2-deoxy-L-scyllo-inosose + phosphate
   catalysed by: BtrC; NeoC; KanC
2. gln + 2-deoxy-L-scyllo-inosose => 2-oxoglutaramate + 2-deoxy-scyllo-inosamine
   catalysed by: KanB; BtrR; NeoB
3. 2-deoxy-scyllo-inosamine + NAD(P)+ => H+ + 3-amino-2,3-dideoxy-scyllo-inosose + NAD(P)H
   catalysed by: NeoA; KanE
4. 3-amino-2,3-dideoxy-scyllo-inosose + gln => 2-deoxystreptamine + 2-oxoglutaramate
   catalysed by: KanB; BtrR; NeoB
5. UDP-N-acetyl-α-D-glucosamine + 2-deoxystreptamine => 2'-N-acetylparomamine + H+ + UDP
   catalysed by: BtrM; NeoD; KanF
6. H2O + 2'-N-acetylparomamine => acetate + paromamine
   catalysed by: BtrD; NeoL; KanN

Identifier: PWY-7014
